Solutol HS 15
KEGG compound C11317

[Properties]
* Formula: C18H36O3(C2H4O)n

[Cross-references]
* CAS: 61909-81-7
* PubChem: 13492
* ChEBI: 177412 9194
